Pathway figure: Circular RNA ITCH: An Emerging Multifunctional Regulator
Paper: Circular RNA ITCH: An Emerging Multifunctional Regulator. Kaixin Su, et al. Biomolecules. 2022 Mar;12(3):359. PMC8944968, F3
Automatic matches of the figure's words to Homo sapiens gene names (unchecked): GSK3B, CTNNB1, APC, ITCH
Automatic matches of the figure's words to Mus musculus gene names (unchecked): nt, Gsk3b, Ctnnb1, Apc, Itch

Caption: Circ-ITCH-mediated inhibition of Wnt/β-catenin signaling. In the pathway, Dvl protein could remain β-catenin stable by inhibiting APC, Axin and GSK3β to form destruction complexes. The stable accumulation of β-Catenin in cytoplasm enters the nucleus and binds to the TCF transcription factor to initiate transcription of downstream target genes. Instead, the form of destruction complex mediates β-Catenin phosphorylation and, eventually, phosphorylated β-Catenin is degraded by the proteasome. The circ-ITCH acts on miR-214, miR-7, miR-20a and miR-17 through ceRNA mechanism to regulate target parental gene ITCH. The ITCH-mediated degradation of Dvl leads to β-Catenin degradation and inhibition Wnt/β-catenin signaling.
